Trpv4 (MGI:MGI:1926945)
GO-CAM causal activity model. Organism: Mus musculus.

Annotated activities:
- Trpv4 has calcium channel activity [direct assay: PMID 14517216]
- Trpv4 acts causally upstream of or within osmosensory signaling pathway [direct assay: PMID 11025659]
- Trpv4 acts causally upstream of or within response to osmotic stress [physical interaction: PMID 14517216]
- Trpv4 acts causally upstream of or within regulation of response to osmotic stress [mutant phenotype: PMID 12777254]
- Trpv4 acts causally upstream of or within hyperosmotic salinity response [mutant phenotype: PMID 12777254]
- Trpv4 acts causally upstream of or within vasopressin secretion [mutant phenotype: PMID 12777254]
- Trpv4 has osmosensor activity [direct assay: PMID 11025659]
- Trpv4 has protein binding; input Map7 [physical interaction: PMID 14517216]
Other statements:
- Trpv4 (located in cilium (part of ciliated epithelial cell; part of epithelial layer of oviduct)) [direct assay: PMID 15858826]
- Trpv4 (located in plasma membrane) [direct assay: PMID 14517216]